Class: catalytic receptor

Members:
- Transforming growth factor β receptor, subunit transforming growth factor beta receptor 1|transforming growth factor beta receptor 2|transforming growth factor beta receptor 3
- Bone morphogenetic protein receptors, subunit activin A receptor type IL|activin A receptor type 1|bone morphogenetic protein receptor type IA|bone morphogenetic protein receptor type IB|activin A receptor type 2A|activin A receptor type 2B|bone morphogenetic protein receptor type 2
- Growth/differentiation factor receptors, subunit bone morphogenetic protein receptor type IA|activin A receptor type 1B|transforming growth factor beta receptor 1|bone morphogenetic protein receptor type IB|activin A receptor type 1C|activin A receptor type 2A|activin A receptor type 2B|bone morphogenetic protein receptor type 2
- Activin receptors, subunit activin A receptor type 1B|activin A receptor type 1C|activin A receptor type 2A|activin A receptor type 2B
- Anti-Müllerian hormone receptors, subunit activin A receptor type 1|bone morphogenetic protein receptor type IA|bone morphogenetic protein receptor type IB|anti-Mullerian hormone receptor type 2

Target family: RSTK functional heteromers